Curated chemical-gene interactions, Comparative Toxicogenomics Database
Organism: Mus musculus

The compound results in increased expression of protein:
- Map1lc3a (PMID 36535314)

The compound results in increased activity of protein:
- Trpv3 (PMID 16617338)

Interactions in context:
- the compound inhibits the reaction [Lipopolysaccharides results in increased expression of ACP5 mRNA] (PMID 30048646)
- the compound inhibits the reaction [Lipopolysaccharides results in increased expression of ACP5 protein] (PMID 30048646)
- the compound inhibits the reaction [TNFSF11 protein results in increased expression of ACP5 mRNA] (PMID 30048646)
- the compound inhibits the reaction [TNFSF11 protein results in increased expression of CAR2 mRNA] (PMID 30048646)
- the compound inhibits the reaction [Dietary Fats results in decreased activity of CAT protein] (PMID 26680107)
- the compound inhibits the reaction [Lipopolysaccharides results in increased expression of CTSK mRNA] (PMID 30048646)
- the compound inhibits the reaction [Lipopolysaccharides results in increased expression of CTSK protein] (PMID 30048646)
- the compound inhibits the reaction [TNFSF11 protein results in increased expression of CTSK mRNA] (PMID 30048646)
- the compound inhibits the reaction [TNFSF11 protein results in increased expression of CTSK protein] (PMID 30048646)
- the compound inhibits the reaction [TNFSF11 protein results in increased expression of DCSTAMP mRNA] (PMID 30048646)
- the compound inhibits the reaction [Ethanol results in increased expression of DGAT2 mRNA] (PMID 36535314)
- the compound inhibits the reaction [Lipopolysaccharides results in increased expression of FOS mRNA] (PMID 30048646)
- the compound inhibits the reaction [TNFSF11 protein results in increased expression of FOS mRNA] (PMID 30048646)
- the compound inhibits the reaction [TNFSF11 protein results in increased expression of FOS protein] (PMID 30048646)
- the compound promotes the reaction [Lipopolysaccharides results in decreased expression of FOS protein] (PMID 30048646)
- the compound inhibits the reaction [TNFSF11 protein results in increased expression of GAB2 mRNA] (PMID 30048646)
- the compound inhibits the reaction [Dietary Fats results in decreased activity of GSR protein] (PMID 26680107)
- Chloroquine inhibits the reaction [the compound inhibits the reaction [Ethanol results in decreased expression of HSPA8 protein]] (PMID 36535314)
- the compound inhibits the reaction [Ethanol results in decreased expression of HSPA8 protein] (PMID 36535314)
- the compound inhibits the reaction [Lipopolysaccharides results in increased expression of IL1B protein] (PMID 30048646)
- the compound inhibits the reaction [Ethanol results in increased expression of MAP1LC3A protein] (PMID 36535314)
- the compound inhibits the reaction [TNFSF11 protein results in increased expression of MITF mRNA] (PMID 30048646)
- the compound inhibits the reaction [Lipopolysaccharides results in increased expression of MMP9 mRNA] (PMID 30048646)
- the compound inhibits the reaction [Lipopolysaccharides results in increased expression of MMP9 protein] (PMID 30048646)
- the compound inhibits the reaction [TNFSF11 protein results in increased expression of MMP9 mRNA] (PMID 30048646)
- the compound inhibits the reaction [TNFSF11 protein results in increased expression of MMP9 protein] (PMID 30048646)
- the compound inhibits the reaction [TNFSF11 protein results in increased expression of MYC mRNA] (PMID 30048646)
- the compound inhibits the reaction [Lipopolysaccharides results in increased expression of NFATC1 mRNA] (PMID 30048646)
- the compound inhibits the reaction [Lipopolysaccharides results in increased expression of NFATC1 protein] (PMID 30048646)
- the compound inhibits the reaction [TNFSF11 protein results in increased expression of NFATC1 mRNA] (PMID 30048646)
- the compound inhibits the reaction [TNFSF11 protein results in increased expression of NFATC1 protein] (PMID 30048646)
- the compound inhibits the reaction [Ethanol results in increased expression of SQSTM1 protein] (PMID 36535314)
- the compound inhibits the reaction [TNFSF11 protein results in increased expression of SRC mRNA] (PMID 30048646)
- the compound inhibits the reaction [Dietary Fats results in increased expression of SREBF1 protein] (PMID 26680107)
- the compound inhibits the reaction [Dietary Fats results in increased expression of TGFB1 protein] (PMID 26680107)
- the compound inhibits the reaction [Lipopolysaccharides results in increased expression of TNF protein] (PMID 30048646)
- the compound inhibits the reaction [Lipopolysaccharides results in increased expression of TNFRSF11A mRNA] (PMID 30048646)
- the compound inhibits the reaction [Lipopolysaccharides results in increased expression of TNFRSF11A protein] (PMID 30048646)
- the compound inhibits the reaction [TNFSF11 protein results in increased expression of TNFRSF11A mRNA] (PMID 30048646)
- the compound inhibits the reaction [Dietary Fats results in increased expression of VEGFA protein] (PMID 26680107)

Effects on cell and tissue processes:
- the compound inhibits the reaction [TNFSF11 protein results in increased activation of protein kinase B activity], in RAW 264.7 Cells (PMID 30048646)
- the compound inhibits the reaction [TNFSF11 protein results in increased activation of protein kinase B activity], in Bone Marrow, Macrophages, Cells, Cultured (PMID 30048646)
- the compound results in decreased creatine kinase activity, in Kidney, Mitochondria (PMID 30243740)
- the compound results in decreased creatine kinase activity, in Kidney, Cytosol (PMID 30243740)
- the compound inhibits the reaction [Dietary Fats results in decreased glutathione biosynthetic process], in Erythrocytes (PMID 26680107)
- the compound inhibits the reaction [Dietary Fats results in decreased glutathione biosynthetic process], in Kidney (PMID 26680107)
- the compound inhibits the reaction [Dietary Fats results in decreased glutathione peroxidase activity], in Erythrocytes (PMID 26680107)
- the compound inhibits the reaction [Dietary Fats results in decreased glutathione peroxidase activity], in Kidney (PMID 26680107)
- the compound inhibits the reaction [Dietary Fats results in decreased glutathione transferase activity], in Erythrocytes (PMID 26680107)
- the compound inhibits the reaction [Dietary Fats results in decreased glutathione transferase activity], in Kidney (PMID 26680107)
- the compound inhibits the reaction [TNFSF11 protein results in increased JNK cascade], in RAW 264.7 Cells (PMID 30048646)
- the compound inhibits the reaction [TNFSF11 protein results in increased JNK cascade], in Bone Marrow, Macrophages, Cells, Cultured (PMID 30048646)
- the compound inhibits the reaction [Dietary Fats results in decreased L-ascorbic acid biosynthetic process], in Erythrocytes (PMID 26680107)
- the compound inhibits the reaction [Dietary Fats results in decreased L-ascorbic acid biosynthetic process], in Kidney (PMID 26680107)
- the compound inhibits the reaction [Dietary Fats results in increased lipid catabolic process], in Plasma (PMID 26680107)
- the compound inhibits the reaction [Dietary Fats results in increased lipid catabolic process], in Kidney (PMID 26680107)
- the compound results in increased lipid catabolic process, in Kidney (PMID 30243740)
- the compound inhibits the reaction [[Ethanol affects lipid homeostasis] which results in increased abundance of Lipids], in Liver, Cell Line (PMID 36535314)
- the compound results in increased negative regulation of cell population proliferation, in Melanocytes, Cell Line, Tumor (PMID 9164984)
- the compound inhibits the reaction [Ethanol results in increased positive regulation of autophagosome assembly], in Liver, Cell Line (PMID 36535314)
- the compound inhibits the reaction [TNFSF11 protein results in increased positive regulation of bone resorption], in RAW 264.7 Cells (PMID 30048646)
- the compound inhibits the reaction [TNFSF11 protein results in increased positive regulation of ERK1 and ERK2 cascade via TNFSF11-mediated signaling], in RAW 264.7 Cells (PMID 30048646)
- the compound inhibits the reaction [TNFSF11 protein results in increased positive regulation of ERK1 and ERK2 cascade via TNFSF11-mediated signaling], in Bone Marrow, Macrophages, Cells, Cultured (PMID 30048646)
- the compound inhibits the reaction [Ethanol results in increased positive regulation of nitric oxide biosynthetic process], in Liver, Cell Line (PMID 36535314)
- the compound inhibits the reaction [TNFSF11 protein results in increased positive regulation of osteoclast differentiation], in RAW 264.7 Cells (PMID 30048646)
- the compound inhibits the reaction [TNFSF11 protein results in increased positive regulation of osteoclast differentiation], in Bone Marrow, Macrophages, Cells, Cultured (PMID 30048646)
- the compound inhibits the reaction [Ethanol results in increased positive regulation of reactive oxygen species biosynthetic process], in Liver, Cell Line (PMID 36535314)
- the compound results in increased reactive oxygen species biosynthetic process, in Kidney (PMID 30243740)
- the compound inhibits the reaction [Dietary Fats results in decreased superoxide dismutase activity], in Erythrocytes (PMID 26680107)
- the compound inhibits the reaction [Dietary Fats results in decreased superoxide dismutase activity], in Kidney (PMID 26680107)
- the compound inhibits the reaction [Dietary Fats results in increased triglyceride biosynthetic process], in Kidney (PMID 26680107)
- the compound inhibits the reaction [[Ethanol affects triglyceride homeostasis] which results in increased abundance of Triglycerides], in Liver, Cell Line (PMID 36535314)
- the compound inhibits the reaction [Dietary Fats results in decreased vitamin E biosynthetic process], in Erythrocytes (PMID 26680107)
- the compound inhibits the reaction [Dietary Fats results in decreased vitamin E biosynthetic process], in Kidney (PMID 26680107)

Compound: Thymol (MeSH D013943)
